# Zur regulon

Organism: Xanthomonas campestris pv. campestris str. ATCC 33913
Source: RegPrecise 3
Regulator type: Transcription factor
Regulation mode: repressor
Size: 5 genes in 4 operons
Method: comparative genomics reconstruction; positions are relative to the first gene's start codon

Regulated operons:
Operon yciC
  Site: GAGTTGTTATACAGTAACATTTC at -41 (score 5.6)
  yciC (XCC0257): Putative zinc chaperone, COG0523 family
Operon omr2
  Site: ATTACGTTATAATATATCGATAC at -56 (score 4.7)
  omr2 (XCC2046): predicted zinc-related TonB-dependent outer membrane transporter
Operon omr1
  Site: GACGTGGAATAATATAACATCTT at -138 (score 5.4)
  omr1 (XCC2658): predicted zinc-related TonB-dependent outer membrane transporter
Operon amiC-folE2
  Site: CTAGTGTTACTTTATAACACTTG at -152 (score 5.5)
  amiC (XCC1763): N-acetylmuramoyl-L-alanine amidase (EC 3.5.1.28)
  folE2 (XCC1764): GTP cyclohydrolase I (EC 3.5.4.16) type 2

Biological process: Zinc homeostasis
Effector: Zinc ion, (Zn2+)
Regulator family: FUR
Regulator locus tag: XCC2685
Regulog: Zur - Xanthomonadales
